KLF10 (KLF transcription factor 10)
Homo sapiens, PhosphoSitePlus regulatory sites

Protein type: C2H2-type zinc finger protein; DNA-binding; Transcription factor
UniProt: Q13118

Modified sites with a known effect (4):
- T93 phosphorylation: TIPAFCLtPPYSPSD | function: protein degradation; molecular association, regulation | protein binding: PIN1 (induced) | PMID 23994618
- S206 phosphorylation: NIPCAAVsPNRSKCE | function: protein stabilization | process: cell cycle regulation; cell growth, inhibited | protein binding: SIAH1 (disrupted) | PMID 25728284
- S384 phosphorylation: GKTYFKSsHLKAHTR | function: molecular association, regulation; intracellular localization | other binding: DNA (disrupted) | PMID 20953893
- T445 phosphorylation: FMRSDHLtKHARRHL | domain zf-C2H2 | function: intracellular localization | process: transcription, induced | PMID 20953893
